HSPA14: innate immunity interactions
Curated in InnateDB. Organism: Homo sapiens.

HSPA14 interacts with TLR4 (physical association). pull down, dendritic cell, peripheral blood, PMID 21730052